Adenosylcobalamin biosynthesis in Ruegeria sp. (strain TM1040) (Silicibacter sp.)

Class: Cofactor biosynthesis

Member: Cobalamin biosynthesis protein CobD, gene cobD (TM1040_2585), UniProt Q1GDE9
  Location: Cell membrane; Multi-pass membrane protein
  Function: Converts cobyric acid to cobinamide by the addition of aminopropanol on the F carboxylic group.
  Evidence for the pathway: by sequence model
Member: Cobyric acid synthase, gene cobQ (TM1040_1989), UniProt Q1GF45
  Function: Catalyzes amidations at positions B, D, E, and G on adenosylcobyrinic A,C-diamide. NH(2) groups are provided by glutamine, and one molecule of ATP is hydrogenolyzed for each amidation.
  Evidence for the pathway: by sequence model
